EC 2.7.7.44, glucuronate-1-phosphate uridylyltransferase (SABIO-RK enzyme)
Other names: UTP:1-phospho-alpha-D-glucuronate uridylyltransferase; UDP-glucuronate pyrophosphorylase; UDP-D-glucuronic acid pyrophosphorylase; UDP-glucuronic acid pyrophosphorylase; uridine diphosphoglucuronic pyrophosphorylase
Class: Transferases > Transferring phosphorous-containing groups > Nucleotidyltransferases

Reactions measured:
- UTP + 1-Phospho-alpha-D-glucuronate <-> Diphosphate + UDPglucuronate
- UTP + D-Glucuronate 1-phosphate <-> Diphosphate + UDPglucuronate